A lipid-related gene of Mus musculus (LIPID MAPS Proteome Database).

EC Number: 1.14.19.-
Pathway: Lipid metabolism; fatty acid metabolism.
Similarity: Belongs to the fatty acid desaturase family. {ECO:0000305}.
Subcellular Location: Membrane {ECO:0000305}; Multi-pass membrane protein {ECO:0000305}.
GO function: oxidoreductase activity (IEA)
GO process: fatty acid biosynthetic process (IEA)
GO component: integral component of membrane (IEA)
Domains: Fatty acid desaturase, type 1

The entry described above is Fads6, fatty acid desaturase domain family, member 6 (Mus musculus).